FGFR2 (fibroblast growth factor receptor 2)
Homo sapiens, CollecTRI2

Regulator class: candidate transcription cofactor
Content: signed links from curated resources and from text mining of abstracts (ExTRI2); counts in brackets are statements of an increase or a decrease

Activated targets (80):
- ACTA2 (actin alpha 2, smooth muscle): ExTRI2; PMID 22652199, 7499435
- ADAM17 (ADAM metallopeptidase domain 17): ExTRI2; PMID 37165578
- ADIPOQ (adiponectin, C1Q and collagen domain containing): ExTRI2; PMID 31322211, 24105470
- ADNP2 (ADNP homeobox 2): ExTRI2; PMID 29950929
- AKT1 (AKT serine/threonine kinase 1): ExTRI2 (7 up, 1 down); PMID 24968263, 26764128, 31691004, 31183192, 12482414, 35854647, 27627808, 26138239 and 4 more
- ANKH (ANKH inorganic pyrophosphate transport regulator): ExTRI2; PMID 31064775
- BCL2 (BCL2 apoptosis regulator): ExTRI2 (2 up, 0 down); PMID 23027129, 28869838
- BCL2L1 (BCL2 like 1): ExTRI2; PMID 23027129
- BMP4 (bone morphogenetic protein 4): ExTRI2 (6 up, 0 down); PMID 35020897, 19369394, 23409123, 22282599, 17202188, 36094016, 22652199
- BMP7 (bone morphogenetic protein 7): ExTRI2; PMID 32381997, 17202188
- CCNA2 (cyclin A2): ExTRI2; PMID 35218764
- CCNB1 (cyclin B1): ExTRI2; PMID 35218764
- CD274 (CD274 molecule): ExTRI2 (4 up, 0 down); PMID 30979816, 34514747
- CD44 (CD44 molecule (IN blood group)): ExTRI2 (2 up, 0 down); PMID 27107424, 32381997
- CDH2 (cadherin 2): ExTRI2; PMID 11341328
- CSHL1 (chorionic somatomammotropin hormone like 1): ExTRI2; PMID 36979155
- CTNNB1 (catenin beta 1): ExTRI2; PMID 22558232
- CXCL8 (C-X-C motif chemokine ligand 8): ExTRI2; PMID 32381997, 17483528
- EGFR (epidermal growth factor receptor): ExTRI2 (3 up, 1 down); PMID 20124286, 37165578, 26613250, 18381441
- EN1 (engrailed homeobox 1): ExTRI2; PMID 14507786, 22395741
- ENPP1 (ectonucleotide pyrophosphatase/phosphodiesterase 1): ExTRI2; PMID 31064775
- EPHB2 (EPH receptor B2): ExTRI2; PMID 21152424
- ERBB2 (erb-b2 receptor tyrosine kinase 2): ExTRI2 (3 up, 0 down); PMID 31699826, 18381441
- ERBB3 (erb-b2 receptor tyrosine kinase 3): ExTRI2; PMID 18381441
- FGF2 (fibroblast growth factor 2): ExTRI2; PMID 15509736
- FGF7 (fibroblast growth factor 7): ExTRI2; PMID 23545898, 18337450, 12533693
- FGFRL1 (fibroblast growth factor receptor like 1): ExTRI2; PMID 28923346
- FOSL1 (FOS like 1, AP-1 transcription factor subunit): ExTRI2; PMID 32429937
- FRS2 (fibroblast growth factor receptor substrate 2): ExTRI2; PMID 19053057, 27627808, 31183192, 19410646, 17505008
- GDNF (glial cell derived neurotrophic factor): ExTRI2 (4 up, 0 down); PMID 18363829, 21515689, 19663258
- GLI1 (GLI family zinc finger 1): ExTRI2; PMID 17202188
- GLI2 (GLI family zinc finger 2): ExTRI2; PMID 17202188
- HOXA9 (homeobox A9): ExTRI2; PMID 33924850
- HSPA4 (heat shock protein family A (Hsp70) member 4): ExTRI2; PMID 29950929
- ICAM1 (intercellular adhesion molecule 1): ExTRI2; PMID 20952669
- IL17A (interleukin 17A): ExTRI2; PMID 32330756
- IL7 (interleukin 7): ExTRI2 (2 up, 0 down); PMID 22949940, 23554911
- IRS4 (insulin receptor substrate 4): ExTRI2; PMID 19410646
- JUN (Jun proto-oncogene, AP-1 transcription factor subunit): ExTRI2; PMID 32934314
- KRT16 (keratin 16): ExTRI2; PMID 32330756
- MAPK1 (mitogen-activated protein kinase 1): ExTRI2 (5 up, 1 down); PMID 24968263, 26764128, 31691004, 27627808, 25788520, 28002800, 19410646, 12761878
- MEIS1 (Meis homeobox 1): ExTRI2; PMID 33924850
- MMP1 (matrix metallopeptidase 1): ExTRI2 (2 up, 0 down); PMID 9212060, 32330756
- MMP26 (matrix metallopeptidase 26): ExTRI2 (3 up, 0 down); PMID 25091573
- MMP7 (matrix metallopeptidase 7): ExTRI2 (3 up, 0 down); PMID 25091573
- MMP9 (matrix metallopeptidase 9): ExTRI2; PMID 32381997, 22159401
- MTOR (mechanistic target of rapamycin kinase): ExTRI2; PMID 28857247
- NFE2L2 (NFE2 like bZIP transcription factor 2): ExTRI2; PMID 29253569
- PAK4 (p21 (RAC1) activated kinase 4): ExTRI2; PMID 17458890
- PAX6 (paired box 6): ExTRI2; PMID 25615698
- PDGFRA (platelet derived growth factor receptor alpha): ExTRI2 (2 up, 1 down); PMID 20124286, 26613250, 37734036
- PIN1 (peptidylprolyl cis/trans isomerase, NIMA-interacting 1): ExTRI2; PMID 31869252
- PKD1 (polycystin 1, transient receptor potential channel interacting): ExTRI2; PMID 17552941
- PPARG (peroxisome proliferator activated receptor gamma): ExTRI2, SIGNOR (3 up, 0 down); PMID 17543283, 20650896, 34477270
- PRKCE (protein kinase C epsilon): ExTRI2; PMID 32429937, 34638477
- PTCH1 (patched 1): ExTRI2; PMID 17202188
- RPS6KA3 (ribosomal protein S6 kinase A3): ExTRI2; PMID 27476168
- RPS6KB1 (ribosomal protein S6 kinase B1): ExTRI2; PMID 26294741
- RUNX2 (RUNX family transcription factor 2): ExTRI2 (5 up, 3 down); PMID 12403780, 23071632, 15310757, 30007339, 24908667, 15829502, 15389579
- SCX (scleraxis bHLH transcription factor): ExTRI2; PMID 31320326
- SERPINE1 (serpin family E member 1): ExTRI2; PMID 36781088
- SF1 (splicing factor 1): ExTRI2; PMID 23376610
- SFTPC (surfactant protein C): ExTRI2; PMID 8045260
- SHH (sonic hedgehog signaling molecule): ExTRI2 (5 up, 2 down); PMID 35020897, 23123965, 36094016, 17202188, 22652199, 22759669
- SIRT1 (sirtuin 1): ExTRI2; PMID 38147776
- SIX1 (SIX homeobox 1): ExTRI2; PMID 32572167
- SNAI1 (snail family transcriptional repressor 1): ExTRI2; PMID 32429937
- SOX10 (SRY-box transcription factor 10): ExTRI2; PMID 24924191
- SPRY4 (sprouty RTK signaling antagonist 4): ExTRI2 (2 up, 0 down); PMID 31761616
- STAT3 (signal transducer and activator of transcription 3): ExTRI2 (2 up, 0 down); PMID 32429937, 35218764
- TGFA (transforming growth factor alpha): ExTRI2; PMID 7535082
- THBS1 (thrombospondin 1): ExTRI2 (3 up, 0 down); PMID 28339036
- TNF (tumor necrosis factor): ExTRI2 (2 up, 0 down); PMID 31555794, 32330756
- TP53 (tumor protein p53): ExTRI2; PMID 33385344
- UBE2E3 (ubiquitin conjugating enzyme E2 E3): ExTRI2; PMID 29950929
- ULK3 (unc-51 like kinase 3): ExTRI2; PMID 36979155
- VCAM1 (vascular cell adhesion molecule 1): ExTRI2; PMID 20952669
- VEGFA (vascular endothelial growth factor A): ExTRI2 (5 up, 0 down); PMID 17525264, 24975163, 22159401, 16188231, 36068613
- WNT7A (Wnt family member 7A): ExTRI2; PMID 14507786
- YAP1 (Yes1 associated transcriptional regulator): ExTRI2 (2 up, 0 down); PMID 32934314, 26826125

Repressed targets (54):
- ALPP (alkaline phosphatase, placental): ExTRI2 (3 up, 2 down); PMID 23071632, 15190072, 11341328
- ANKRD36B (ankyrin repeat domain 36B): ExTRI2; PMID 20348248
- BAX (BCL2 associated X, apoptosis regulator): ExTRI2 (0 up, 2 down); PMID 14499350, 31115494
- BGLAP (bone gamma-carboxyglutamate protein): ExTRI2 (2 up, 3 down); PMID 8843419, 11341328, 10739663, 18407821
- BOC (BOC cell adhesion associated, oncogene regulated): ExTRI2; PMID 25656370
- BRCA1 (BRCA1 DNA repair associated): ExTRI2 (0 up, 3 down); PMID 34514747, 38153360
- CCL2 (C-C motif chemokine ligand 2): ExTRI2; PMID 25843682
- CCND1 (cyclin D1): ExTRI2 (2 up, 1 down); PMID 31115494, 18337450
- CDC25A (cell division cycle 25A): ExTRI2; PMID 31115494
- CDKN1A (cyclin dependent kinase inhibitor 1A): ExTRI2 (1 up, 2 down); PMID 29950929, 20952669, 12733720
- CDO1 (cysteine dioxygenase type 1): ExTRI2; PMID 25656370
- CEBPA (CCAAT enhancer binding protein alpha): ExTRI2; PMID 25641499
- CYP7A1 (cytochrome P450 family 7 subfamily A member 1): ExTRI2; PMID 22713451
- DNASE2B (deoxyribonuclease 2 beta): ExTRI2; PMID 26764128
- EGR1 (early growth response 1): ExTRI2; PMID 20952669, 27550940
- ERCC1 (ERCC excision repair 1, endonuclease non-catalytic subunit): ExTRI2 (1 up, 1 down); PMID 24648994, 23674849
- ESR1 (estrogen receptor 1): ExTRI2 (0 up, 2 down); PMID 24448819, 27236187
- ETV5 (ETS variant transcription factor 5): ExTRI2; PMID 19741018, 27550940, 33684522
- EZH2 (enhancer of zeste 2 polycomb repressive complex 2 subunit): ExTRI2; PMID 35093449
- FAS (Fas cell surface death receptor): ExTRI2; PMID 11337381
- FGF1 (fibroblast growth factor 1): ExTRI2 (1 up, 1 down); PMID 33684522, 26138239
- FGFR1 (fibroblast growth factor receptor 1): ExTRI2 (0 up, 4 down); PMID 23185502, 26906157, 33684522, 2377625
- FN1 (fibronectin 1): ExTRI2; PMID 29950929
- FOXL2 (forkhead box L2): ExTRI2; PMID 28938467
- FYN (FYN proto-oncogene, Src family tyrosine kinase): ExTRI2 (1 up, 1 down); PMID 15190072
- GATA4 (GATA binding protein 4): ExTRI2; PMID 22930543
- GLUL (glutamate-ammonia ligase): ExTRI2; PMID 36906620
- IGF2 (insulin like growth factor 2): ExTRI2 (0 up, 3 down); PMID 15516981
- IL1A (interleukin 1 alpha): ExTRI2 (2 up, 3 down); PMID 27273653, 19000061, 11315998, 11337381
- IL6 (interleukin 6): ExTRI2 (1 up, 1 down); PMID 22988296, 36979155
- ITGB1 (integrin subunit beta 1): ExTRI2; PMID 37191822
- LYN (LYN proto-oncogene, Src family tyrosine kinase): ExTRI2 (1 up, 1 down); PMID 15190072
- MAGEA3 (MAGE family member A3): ExTRI2; PMID 18381936, 18829569
- MAP2K7 (mitogen-activated protein kinase kinase 7): ExTRI2; PMID 31207222
- MIP (major intrinsic protein of lens fiber): ExTRI2; PMID 26764128
- MYC (MYC proto-oncogene, bHLH transcription factor): ExTRI2 (0 up, 2 down); PMID 27107424, 21464042
- NANOG (Nanog homeobox): ExTRI2 (0 up, 8 down); PMID 22787153, 22930543
- NOG (noggin): ExTRI2 (1 up, 1 down); PMID 19627528, 18407821
- PDGFB (platelet derived growth factor subunit B): ExTRI2; PMID 20952669
- PRKCA (protein kinase C alpha): ExTRI2 (0 up, 2 down); PMID 11315998
- PTGDS (prostaglandin D2 synthase): ExTRI2; PMID 18155190
- PTPN11 (protein tyrosine phosphatase non-receptor type 11): ExTRI2; PMID 35303480, 23420874, 19735729
- RHOA (ras homolog family member A): ExTRI2 (0 up, 2 down); PMID 11315998
- S100A8 (S100 calcium binding protein A8): ExTRI2; PMID 20065999
- S100A9 (S100 calcium binding protein A9): ExTRI2; PMID 20065999
- SOX2 (SRY-box transcription factor 2): ExTRI2 (1 up, 2 down); PMID 27107424, 15781477, 29487166
- SOX9 (SRY-box transcription factor 9): ExTRI2 (1 up, 1 down); PMID 24924191, 28069589, 18155190
- SPP1 (secreted phosphoprotein 1): ExTRI2 (2 up, 2 down); PMID 23071632, 10739663, 15316116, 18407821
- STAT1 (signal transducer and activator of transcription 1): ExTRI2; PMID 18582454
- THBS4 (thrombospondin 4): ExTRI2 (0 up, 3 down); PMID 30355943
- TNC (tenascin C): ExTRI2; PMID 29950929
- TP63 (tumor protein p63): ExTRI2 (1 up, 1 down); PMID 23545251, 26032417
- TWIST1 (twist family bHLH transcription factor 1): ExTRI2; PMID 23071632
- WNT4 (Wnt family member 4): ExTRI2 (0 up, 2 down); PMID 22705479, 31734698

Targets with no sign in the literature, given a positive sign by the database's default rules (12):
- FGF10 (fibroblast growth factor 10): ExTRI2; PMID 17468828, 15234214
- DUSP6 (dual specificity phosphatase 6): ExTRI2; PMID 27550940
- YPEL2 (yippee like 2): ExTRI2; PMID 27550940
- PLCG1 (phospholipase C gamma 1): ExTRI2; PMID 35303480
- DLK1 (delta like non-canonical Notch ligand 1): ExTRI2; PMID 34477270
- EREG (epiregulin): ExTRI2; PMID 28869838, 35726195
- PGR (progesterone receptor): ExTRI2; PMID 32971804, 35726195
- FGF8 (fibroblast growth factor 8): ExTRI2; PMID 15830353
- HIF1A (hypoxia inducible factor 1 subunit alpha): ExTRI2; PMID 20622121
- CDH1 (cadherin 1): ExTRI2; PMID 19559694
- INPPL1 (inositol polyphosphate phosphatase like 1): ExTRI2; PMID 19410646
- ETV4 (ETS variant transcription factor 4): ExTRI2; PMID 19741018
